Perindopril
Rattus norvegicus, Comparative Toxicogenomics Database, MeSH D020913

Perindopril results in decreased expression of protein:
- Agt, Fos (PMID 34737150)
- Smad3, Tgfb1 (PMID 15619341)
- Acta2 (PMID 12076858)
- Lep (PMID 18083506)
- Ppp3ca (PMID 18344631)

Perindopril results in increased expression of protein:
- Pparg, Sirt1 (PMID 34737150)
- Mfn2 (PMID 25464244)
- Ren (PMID 9383173)
- Ryr2 (PMID 19620082)
- Smad7 (PMID 15619341)
- Tnf (PMID 26878793)

Perindopril results in decreased expression of mRNA:
- Col3a1 (PMID 12076858)
- Ppp3r1 (PMID 18344631)
- Tgfb1 (PMID 14871039)
- Tgfbr2 (PMID 15619341)

Perindopril results in increased expression of mRNA:
- Pparg, Sirt1 (PMID 34737150)
- Mfn2 (PMID 25464244)

Perindopril results in increased expression of protein alternative form:
- Agt (PMID 34737150)
- Kng1 (PMID 9808682)

Perindopril affects the expression of protein:
- Bdkrb1, Bdkrb2 (PMID 18806609)

Perindopril results in decreased expression of protein alternative form:
- Agt (PMID 9808682)

Perindopril results in increased activity of protein:
- Cat (PMID 26878793)

Interactions in context:
- Perindopril promotes the reaction [Carbon Tetrachloride results in increased expression of ACE2 mRNA] (PMID 19793108)
- Perindopril promotes the reaction [Carbon Tetrachloride results in increased expression of ACE2 protein] (PMID 19793108)
- [Imatinib Mesylate co-treated with Perindopril] inhibits the reaction [Carbon Tetrachloride affects the expression of ACTA2 mRNA] (PMID 16596278)
- Perindopril inhibits the reaction [Carbon Tetrachloride affects the expression of ACTA2 mRNA] (PMID 16596278)
- [Perindopril co-treated with racecadotril] results in increased expression of AGT protein alternative form (PMID 9808682)
- Perindopril inhibits the reaction [Methotrexate results in decreased expression of AGT protein alternative form] (PMID 34737150)
- Perindopril inhibits the reaction [Methotrexate results in increased expression of AGT protein] (PMID 34737150)
- Perindopril inhibits the reaction [Carbon Tetrachloride results in increased expression of AGTR1A mRNA] (PMID 12930639)
- Perindopril inhibits the reaction [Carbon Tetrachloride results in increased expression of AGTR1A protein] (PMID 12930639, 16097048)
- Perindopril inhibits the reaction [Carbon Tetrachloride results in decreased expression of ALB protein] (PMID 16872305)
- Perindopril inhibits the reaction [Isoproterenol results in increased expression of BCL2L1 mRNA alternative form] (PMID 16116328)
- [Imatinib Mesylate co-treated with Perindopril] inhibits the reaction [Carbon Tetrachloride affects the expression of COL1A2 mRNA] (PMID 16596278)
- Perindopril inhibits the reaction [Carbon Tetrachloride affects the expression of COL1A2 mRNA] (PMID 16596278)
- Perindopril inhibits the reaction [Methotrexate results in increased expression of FOS protein] (PMID 34737150)
- Perindopril inhibits the reaction [Methotrexate results in decreased expression of IL10 protein] (PMID 34737150)
- Perindopril inhibits the reaction [Methotrexate results in increased expression of IL1B protein] (PMID 34737150)
- Perindopril inhibits the reaction [Methotrexate results in increased expression of IL6 protein] (PMID 34737150)
- Perindopril inhibits the reaction [Methotrexate results in increased expression of JUN protein] (PMID 34737150)
- Perindopril promotes the reaction [racecadotril affects the metabolism of KNG1 protein alternative form] (PMID 9808682)
- Perindopril promotes the reaction [Carbon Tetrachloride results in increased expression of MAS1 mRNA] (PMID 19793108)
- Perindopril inhibits the reaction [Carbon Tetrachloride results in increased activity of MMP2 protein] (PMID 12930639, 14761280, 16097048)
- Perindopril inhibits the reaction [Carbon Tetrachloride results in increased activity of MMP9 protein] (PMID 16097048)
- Perindopril inhibits the reaction [Carbon Tetrachloride results in increased expression of PDGFB protein] (PMID 12930639, 14761280)
- Perindopril inhibits the reaction [Carbon Tetrachloride results in increased expression of [PDGFB protein binds to PDGFB protein]] (PMID 16097048)
- Perindopril inhibits the reaction [Methotrexate results in decreased expression of PPARG mRNA] (PMID 34737150)
- Perindopril inhibits the reaction [Methotrexate results in decreased expression of PPARG protein] (PMID 34737150)
- Perindopril inhibits the reaction [Methotrexate results in increased expression of RELA protein] (PMID 34737150)
- Carvedilol promotes the reaction [Perindopril results in increased expression of RYR2 protein] (PMID 19620082)
- Perindopril promotes the reaction [Carvedilol results in increased expression of RYR2 protein] (PMID 19620082)
- Perindopril inhibits the reaction [Methotrexate results in decreased expression of SIRT1 mRNA] (PMID 34737150)
- Perindopril inhibits the reaction [Methotrexate results in decreased expression of SIRT1 protein] (PMID 34737150)
- Perindopril inhibits the reaction [SLC15A2 protein results in increased uptake of glycylsarcosine] (PMID 18713951)
- Perindopril inhibits the reaction [Carbon Tetrachloride results in increased expression of SMAD3 protein] (PMID 16872305)
- Perindopril inhibits the reaction [Carbon Tetrachloride results in decreased expression of SMAD7 protein] (PMID 16872305)
- Perindopril inhibits the reaction [Carbon Tetrachloride affects the expression of TGFB1 mRNA] (PMID 16596278)
- Perindopril inhibits the reaction [Carbon Tetrachloride results in increased expression of TGFB1 mRNA] (PMID 16872305)
- Perindopril inhibits the reaction [Carbon Tetrachloride results in increased expression of TGFB1 protein] (PMID 12930639, 14761280, 16097048)
- Perindopril inhibits the reaction [Carbon Tetrachloride results in increased expression of TGFBR2 mRNA] (PMID 16872305)
- Perindopril inhibits the reaction [Methotrexate results in increased expression of TLR4 mRNA] (PMID 34737150)
- Perindopril inhibits the reaction [Methotrexate results in increased expression of TLR4 protein] (PMID 34737150)
- Perindopril inhibits the reaction [Methotrexate results in increased expression of TNF protein] (PMID 34737150)

Effects on cell and tissue processes:
- Perindopril inhibits the reaction [Isoproterenol results in increased apoptotic DNA fragmentation], in Heart Ventricles (PMID 16116328)
- Perindopril inhibits the reaction [Isoproterenol results in increased apoptotic process], in Heart Ventricles (PMID 16116328)
- Perindopril inhibits the reaction [Methotrexate results in increased cell death], in Intestines, Goblet Cells (PMID 34737150)
- Perindopril inhibits the reaction [[Methotrexate affects glutathione metabolic process] which results in decreased abundance of Glutathione], in Intestines (PMID 34737150)
- Perindopril inhibits the reaction [Methotrexate results in decreased glutathione transferase activity], in Intestines (PMID 34737150)
- Perindopril inhibits the reaction [Methotrexate results in increased inflammatory response], in Intestines (PMID 34737150)
- Perindopril inhibits the reaction [[Methotrexate affects lipid catabolic process] which results in increased abundance of Malondialdehyde], in Intestines (PMID 34737150)
- Perindopril results in decreased lipid oxidation, in Heart (PMID 26878793)
- Perindopril results in decreased lipid oxidation, in Aorta, Muscle, Smooth, Vascular (PMID 25464244)
- [Perindopril results in decreased lipid oxidation] which results in decreased abundance of Malondialdehyde, in Heart (PMID 26878793)
- [Perindopril results in decreased lipid oxidation] which results in decreased abundance of Malondialdehyde, in Aorta, Muscle, Smooth, Vascular (PMID 25464244)
- Perindopril results in increased negative regulation of Ras protein signal transduction, in Aorta, Muscle, Smooth, Vascular (PMID 25464244)
- Perindopril results in increased negative regulation of superoxide anion generation, in Aorta, Muscle, Smooth, Vascular (PMID 25464244)
- Perindopril results in increased positive regulation of glutathione peroxidase activity, in Aorta, Muscle, Smooth, Vascular (PMID 25464244)
- Perindopril results in increased positive regulation of superoxide dismutase activity, in Heart (PMID 26878793)
- Perindopril results in increased positive regulation of superoxide dismutase activity, in Aorta, Muscle, Smooth, Vascular (PMID 25464244)
- Perindopril inhibits the reaction [AGT protein alternative form results in increased regulation of blood pressure], in Blood Vessels (PMID 18083506)
- Perindopril results in decreased regulation of blood pressure, in Blood Vessels (PMID 12542457, 18083506, 2407491)
- Perindopril results in decreased regulation of blood pressure, in Arteries (PMID 11518847)
- Perindopril results in decreased regulation of organ growth, in Heart Ventricles (PMID 8800599)
- Perindopril promotes the reaction [racecadotril results in increased renal sodium excretion], in Urine (PMID 9808682)
- Perindopril inhibits the reaction [Methotrexate results in decreased superoxide dismutase activity], in Intestines (PMID 34737150)
- [AGTR2 protein co-treated with candesartan co-treated with Perindopril] results in increased vasodilation, in Mesenteric Arteries (PMID 15710752)
- [AGTR2 protein co-treated with Perindopril] results in increased vasodilation, in Mesenteric Arteries (PMID 15710752)
